A logical model

if active inputs are exactly {FOS, GLI, NF_kB, p38}; level 1 if active inputs are exactly {FOS, GLI, NF_kB, p38, mTORC1}; level 1 if active inputs are exactly {FOS, GLI, NF_kB, p38, AR_ERG}; level 1 if active inputs are exactly {FOS, GLI, NF_kB, p38, AR_ERG, mTORC1}; level 1 if active inputs are exactly {FOS, GLI, NF_kB, p38, TCF}; level 1 if active inputs are exactly {FOS, GLI, NF_kB, p38, TCF, mTORC1}; level 1 if active inputs are exactly {FOS, GLI, NF_kB, p38, TCF, AR_ERG}; level 1 if active inputs are exactly {FOS, GLI, NF_kB, p38, TCF, AR_ERG, mTORC1}; level 1 if active inputs are exactly {FOS, GLI, NF_kB, p38, SHH}; level 1 if active inputs are exactly {FOS, GLI, NF_kB, p38, SHH, mTORC1}; level 1 if active inputs are exactly {FOS, GLI, NF_kB, p38, SHH, AR_ERG}; level 1 if active inputs are exactly {FOS, GLI, NF_kB, p38, SHH, AR_ERG, mTORC1}; level 1 if active inputs are exactly {FOS, GLI, NF_kB, p38, SHH, TCF}; level 1 if active inputs are exactly {FOS, GLI, NF_kB, p38, SHH, TCF, mTORC1}; level 1 if active inputs are exactly {FOS, GLI, NF_kB, p38, SHH, TCF, AR_ERG}; level 1 if active inputs are exactly {FOS, GLI, NF_kB, p38, SHH, TCF, AR_ERG, mTORC1}; level 1 if active inputs are exactly {FOS, JUN, p38}; level 1 if active inputs are exactly {FOS, JUN, p38, mTORC1}; level 1 if active inputs are exactly {FOS, JUN, p38, AR_ERG}; level 1 if active inputs are exactly {FOS, JUN, p38, AR_ERG, mTORC1}; level 1 if active inputs are exactly {FOS, JUN, p38, TCF}; level 1 if active inputs are exactly {FOS, JUN, p38, TCF, mTORC1}; level 1 if active inputs are exactly {FOS, JUN, p38, TCF, AR_ERG}; level 1 if active inputs are exactly {FOS, JUN, p38, TCF, AR_ERG, mTORC1}; level 1 if active inputs are exactly {FOS, JUN, p38, SHH}; level 1 if active inputs are exactly {FOS, JUN, p38, SHH, mTORC1}; level 1 if active inputs are exactly {FOS, JUN, p38, SHH, AR_ERG}; level 1 if active inputs are exactly {FOS, JUN, p38, SHH, AR_ERG, mTORC1}; level 1 if active inputs are exactly {FOS, JUN, p38, SHH, TCF}; level 1 if active inputs are exactly {FOS, JUN, p38, SHH, TCF, mTORC1}; level 1 if active inputs are exactly {FOS, JUN, p38, SHH, TCF, AR_ERG}; level 1 if active inputs are exactly {FOS, JUN, p38, SHH, TCF, AR_ERG, mTORC1}; level 1 if active inputs are exactly {FOS, JUN, NF_kB, p38}; level 1 if active inputs are exactly {FOS, JUN, NF_kB, p38, mTORC1}; level 1 if active inputs are exactly {FOS, JUN, NF_kB, p38, AR_ERG}; level 1 if active inputs are exactly {FOS, JUN, NF_kB, p38, AR_ERG, mTORC1}; level 1 if active inputs are exactly {FOS, JUN, NF_kB, p38, TCF}; level 1 if active inputs are exactly {FOS, JUN, NF_kB, p38, TCF, mTORC1}; level 1 if active inputs are exactly {FOS, JUN, NF_kB, p38, TCF, AR_ERG}; level 1 if active inputs are exactly {FOS, JUN, NF_kB, p38, TCF, AR_ERG, mTORC1}; level 1 if active inputs are exactly {FOS, JUN, NF_kB, p38, SHH}; level 1 if active inputs are exactly {FOS, JUN, NF_kB, p38, SHH, mTORC1}; level 1 if active inputs are exactly {FOS, JUN, NF_kB, p38, SHH, AR_ERG}; level 1 if active inputs are exactly {FOS, JUN, NF_kB, p38, SHH, AR_ERG, mTORC1}; level 1 if active inputs are exactly {FOS, JUN, NF_kB, p38, SHH, TCF}; level 1 if active inputs are exactly {FOS, JUN, NF_kB, p38, SHH, TCF, mTORC1}; level 1 if active inputs are exactly {FOS, JUN, NF_kB, p38, SHH, TCF, AR_ERG}; level 1 if active inputs are exactly {FOS, JUN, NF_kB, p38, SHH, TCF, AR_ERG, mTORC1}; level 1 if active inputs are exactly {FOS, JUN, GLI, p38}; level 1 if active inputs are exactly {FOS, JUN, GLI, p38, mTORC1}; level 1 if active inputs are exactly {FOS, JUN, GLI, p38, AR_ERG}; level 1 if active inputs are exactly {FOS, JUN, GLI, p38, AR_ERG, mTORC1}; level 1 if active inputs are exactly {FOS, JUN, GLI, p38, TCF}; level 1 if active inputs are exactly {FOS, JUN, GLI, p38, TCF, mTORC1}; level 1 if active inputs are exactly {FOS, JUN, GLI, p38, TCF, AR_ERG}; level 1 if active inputs are exactly {FOS, JUN, GLI, p38, TCF, AR_ERG, mTORC1}; level 1 if active inputs are exactly {FOS, JUN, GLI, p38, SHH}; level 1 if active inputs are exactly {FOS, JUN, GLI, p38, SHH, mTORC1}; level 1 if active inputs are exactly {FOS, JUN, GLI, p38, SHH, AR_ERG}; level 1 if active inputs are exactly {FOS, JUN, GLI, p38, SHH, AR_ERG, mTORC1}; level 1 if active inputs are exactly {FOS, JUN, GLI, p38, SHH, TCF}; level 1 if active inputs are exactly {FOS, JUN, GLI, p38, SHH, TCF, mTORC1}; level 1 if active inputs are exactly {FOS, JUN, GLI, p38, SHH, TCF, AR_ERG}; level 1 if active inputs are exactly {FOS, JUN, GLI, p38, SHH, TCF, AR_ERG, mTORC1}; level 1 if active inputs are exactly {FOS, JUN, GLI, NF_kB, p38}; level 1 if active inputs are exactly {FOS, JUN, GLI, NF_kB, p38, mTORC1}; level 1 if active inputs are exactly {FOS, JUN, GLI, NF_kB, p38, AR_ERG}; level 1 if active inputs are exactly {FOS, JUN, GLI, NF_kB, p38, AR_ERG, mTORC1}; level 1 if active inputs are exactly {FOS, JUN, GLI, NF_kB, p38, TCF}; level 1 if active inputs are exactly {FOS, JUN, GLI, NF_kB, p38, TCF, mTORC1}; level 1 if active inputs are exactly {FOS, JUN, GLI, NF_kB, p38, TCF, AR_ERG}; level 1 if active inputs are exactly {FOS, JUN, GLI, NF_kB, p38, TCF, AR_ERG, mTORC1}; level 1 if active inputs are exactly {FOS, JUN, GLI, NF_kB, p38, SHH}; level 1 if active inputs are exactly {FOS, JUN, GLI, NF_kB, p38, SHH, mTORC1}; level 1 if active inputs are exactly {FOS, JUN, GLI, NF_kB, p38, SHH, AR_ERG}; level 1 if active inputs are exactly {FOS, JUN, GLI, NF_kB, p38, SHH, AR_ERG, mTORC1}; level 1 if active inputs are exactly {FOS, JUN, GLI, NF_kB, p38, SHH, TCF}; level 1 if active inputs are exactly {FOS, JUN, GLI, NF_kB, p38, SHH, TCF, mTORC1}; level 1 if active inputs are exactly {FOS, JUN, GLI, NF_kB, p38, SHH, TCF, AR_ERG}; level 1 if active inputs are exactly {FOS, JUN, GLI, NF_kB, p38, SHH, TCF, AR_ERG, mTORC1}; level 1 if active inputs are exactly {ERK, mTORC1}; level 1 if active inputs are exactly {ERK, AR_ERG, mTORC1}; level 1 if active inputs are exactly {ERK, TCF, mTORC1}; level 1 if active inputs are exactly {ERK, TCF, AR_ERG, mTORC1}; level 1 if active inputs are exactly {ERK, SHH, mTORC1}; level 1 if active inputs are exactly {ERK, SHH, AR_ERG, mTORC1}; level 1 if active inputs are exactly {ERK, SHH, TCF, mTORC1}; level 1 if active inputs are exactly {ERK, SHH, TCF, AR_ERG, mTORC1}; level 1 if active inputs are exactly {ERK, NF_kB, mTORC1}; level 1 if active inputs are exactly {ERK, NF_kB, AR_ERG, mTORC1}; level 1 if active inputs are exactly {ERK, NF_kB, TCF, mTORC1}; level 1 if active inputs are exactly {ERK, NF_kB, TCF, AR_ERG, mTORC1}; level 1 if active inputs are exactly {ERK, NF_kB, SHH, mTORC1}; level 1 if active inputs are exactly {ERK, NF_kB, SHH, AR_ERG, mTORC1}; level 1 if active inputs are exactly {ERK, NF_kB, SHH, TCF, mTORC1}; level 1 if active inputs are exactly {ERK, NF_kB, SHH, TCF, AR_ERG, mTORC1}; level 1 if active inputs are exactly {ERK, GLI, mTORC1}; level 1 if active inputs are exactly {ERK, GLI, AR_ERG, mTORC1}; level 1 if active inputs are exactly {ERK, GLI, TCF, mTORC1}; level 1 if active inputs are exactly {ERK, GLI, TCF, AR_ERG, mTORC1}; level 1 if active inputs are exactly {ERK, GLI, SHH, mTORC1}; level 1 if active inputs are exactly {ERK, GLI, SHH, AR_ERG, mTORC1}; level 1 if active inputs are exactly {ERK, GLI, SHH, TCF, mTORC1}; level 1 if active inputs are exactly {ERK, GLI, SHH, TCF, AR_ERG, mTORC1}; level 1 if active inputs are exactly {ERK, GLI, NF_kB, mTORC1}; level 1 if active inputs are exactly {ERK, GLI, NF_kB, AR_ERG, mTORC1}; level 1 if active inputs are exactly {ERK, GLI, NF_kB, TCF, mTORC1}; level 1 if active inputs are exactly {ERK, GLI, NF_kB, TCF, AR_ERG, mTORC1}; level 1 if active inputs are exactly {ERK, GLI, NF_kB, SHH, mTORC1}; level 1 if active inputs are exactly {ERK, GLI, NF_kB, SHH, AR_ERG, mTORC1}; level 1 if active inputs are exactly {ERK, GLI, NF_kB, SHH, TCF, mTORC1}; level 1 if active inputs are exactly {ERK, GLI, NF_kB, SHH, TCF, AR_ERG, mTORC1}; level 1 if active inputs are exactly {ERK, JUN, mTORC1}; level 1 if active inputs are exactly {ERK, JUN, AR_ERG, mTORC1}; level 1 if active inputs are exactly {ERK, JUN, TCF, mTORC1}; level 1 if active inputs are exactly {ERK, JUN, TCF, AR_ERG, mTORC1}; level 1 if active inputs are exactly {ERK, JUN, SHH, mTORC1}; level 1 if active inputs are exactly {ERK, JUN, SHH, AR_ERG, mTORC1}; level 1 if active inputs are exactly {ERK, JUN, SHH, TCF, mTORC1}; level 1 if active inputs are exactly {ERK, JUN, SHH, TCF, AR_ERG, mTORC1}; level 1 if active inputs are exactly {ERK, JUN, NF_kB, mTORC1}; level 1 if active inputs are exactly {ERK, JUN, NF_kB, AR_ERG, mTORC1}; level 1 if active inputs are exactly {ERK, JUN, NF_kB, TCF, mTORC1}; level 1 if active inputs are exactly {ERK, JUN, NF_kB, TCF, AR_ERG, mTORC1}; level 1 if active inputs are exactly {ERK, JUN, NF_kB, SHH, mTORC1}; level 1 if active inputs are exactly {ERK, JUN, NF_kB, SHH, AR_ERG, mTORC1}; level 1 if active inputs are exactly {ERK, JUN, NF_kB, SHH, TCF, mTORC1}; level 1 if active inputs are exactly {ERK, JUN, NF_kB, SHH, TCF, AR_ERG, mTORC1}; level 1 if active inputs are exactly {ERK, JUN, GLI, mTORC1}; level 1 if active inputs are exactly {ERK, JUN, GLI, AR_ERG, mTORC1}; level 1 if active inputs are exactly {ERK, JUN, GLI, TCF, mTORC1}; level 1 if active inputs are exactly {ERK, JUN, GLI, TCF, AR_ERG, mTORC1}; level 1 if active inputs are exactly {ERK, JUN, GLI, SHH, mTORC1}; level 1 if active inputs are exactly {ERK, JUN, GLI, SHH, AR_ERG, mTORC1}; level 1 if active inputs are exactly {ERK, JUN, GLI, SHH, TCF, mTORC1}; level 1 if active inputs are exactly {ERK, JUN, GLI, SHH, TCF, AR_ERG, mTORC1}; level 1 if active inputs are exactly {ERK, JUN, GLI, NF_kB, mTORC1}; level 1 if active inputs are exactly {ERK, JUN, GLI, NF_kB, AR_ERG, mTORC1}; level 1 if active inputs are exactly {ERK, JUN, GLI, NF_kB, TCF, mTORC1}; level 1 if active inputs are exactly {ERK, JUN, GLI, NF_kB, TCF, AR_ERG, mTORC1}; level 1 if active inputs are exactly {ERK, JUN, GLI, NF_kB, SHH, mTORC1}; level 1 if active inputs are exactly {ERK, JUN, GLI, NF_kB, SHH, AR_ERG, mTORC1}; level 1 if active inputs are exactly {ERK, JUN, GLI, NF_kB, SHH, TCF, mTORC1}; level 1 if active inputs are exactly {ERK, JUN, GLI, NF_kB, SHH, TCF, AR_ERG, mTORC1}; level 1 if active inputs are exactly {ERK, FOS, mTORC1}; level 1 if active inputs are exactly {ERK, FOS, AR_ERG, mTORC1}; level 1 if active inputs are exactly {ERK, FOS, TCF, mTORC1}; level 1 if active inputs are exactly {ERK, FOS, TCF, AR_ERG, mTORC1}; level 1 if active inputs are exactly {ERK, FOS, SHH, mTORC1}; level 1 if active inputs are exactly {ERK, FOS, SHH, AR_ERG, mTORC1}; level 1 if active inputs are exactly {ERK, FOS, SHH, TCF, mTORC1}; level 1 if active inputs are exactly {ERK, FOS, SHH, TCF, AR_ERG, mTORC1}; level 1 if active inputs are exactly {ERK, FOS, NF_kB, mTORC1}; level 1 if active inputs are exactly {ERK, FOS, NF_kB, AR_ERG, mTORC1}; level 1 if active inputs are exactly {ERK, FOS, NF_kB, TCF, mTORC1}; level 1 if active inputs are exactly {ERK, FOS, NF_kB, TCF, AR_ERG, mTORC1}; level 1 if active inputs are exactly {ERK, FOS, NF_kB, SHH, mTORC1}; level 1 if active inputs are exactly {ERK, FOS, NF_kB, SHH, AR_ERG, mTORC1}; level 1 if active inputs are exactly {ERK, FOS, NF_kB, SHH, TCF, mTORC1}; level 1 if active inputs are exactly {ERK, FOS, NF_kB, SHH, TCF, AR_ERG, mTORC1}; level 1 if active inputs are exactly {ERK, FOS, GLI, mTORC1}; level 1 if active inputs are exactly {ERK, FOS, GLI, AR_ERG, mTORC1}; level 1 if active inputs are exactly {ERK, FOS, GLI, TCF, mTORC1}; level 1 if active inputs are exactly {ERK, FOS, GLI, TCF, AR_ERG, mTORC1}; level 1 if active inputs are exactly {ERK, FOS, GLI, SHH, mTORC1}; level 1 if active inputs are exactly {ERK, FOS, GLI, SHH, AR_ERG, mTORC1}; level 1 if active inputs are exactly {ERK, FOS, GLI, SHH, TCF, mTORC1}; level 1 if active inputs are exactly {ERK, FOS, GLI, SHH, TCF, AR_ERG, mTORC1}; level 1 if active inputs are exactly {ERK, FOS, GLI, NF_kB, mTORC1}; level 1 if active inputs are exactly {ERK, FOS, GLI, NF_kB, AR_ERG, mTORC1}; level 1 if active inputs are exactly {ERK, FOS, GLI, NF_kB, TCF, mTORC1}; level 1 if active inputs are exactly {ERK, FOS, GLI, NF_kB, TCF, AR_ERG, mTORC1}; level 1 if active inputs are exactly {ERK, FOS, GLI, NF_kB, SHH, mTORC1}; level 1 if active inputs are exactly {ERK, FOS, GLI, NF_kB, SHH, AR_ERG, mTORC1}; level 1 if active inputs are exactly {ERK, FOS, GLI, NF_kB, SHH, TCF, mTORC1}; level 1 if active inputs are exactly {ERK, FOS, GLI, NF_kB, SHH, TCF, AR_ERG, mTORC1}; level 1 if active inputs are exactly {ERK, FOS, JUN, mTORC1}; level 1 if active inputs are exactly {ERK, FOS, JUN, AR_ERG, mTORC1}; level 1 if active inputs are exactly {ERK, FOS, JUN, TCF, mTORC1}; level 1 if active inputs are exactly {ERK, FOS, JUN, TCF, AR_ERG, mTORC1}; level 1 if active inputs are exactly {ERK, FOS, JUN, SHH, mTORC1}; level 1 if active inputs are exactly {ERK, FOS, JUN, SHH, AR_ERG, mTORC1}; level 1 if active inputs are exactly {ERK, FOS, JUN, SHH, TCF, mTORC1}; level 1 if active inputs are exactly {ERK, FOS, JUN, SHH, TCF, AR_ERG, mTORC1}; level 1 if active inputs are exactly {ERK, FOS, JUN, NF_kB, mTORC1}; level 1 if active inputs are exactly {ERK, FOS, JUN, NF_kB, AR_ERG, mTORC1}; level 1 if active inputs are exactly {ERK, FOS, JUN, NF_kB, TCF, mTORC1}; level 1 if active inputs are exactly {ERK, FOS, JUN, NF_kB, TCF, AR_ERG, mTORC1}; level 1 if active inputs are exactly {ERK, FOS, JUN, NF_kB, SHH, mTORC1}; level 1 if active inputs are exactly {ERK, FOS, JUN, NF_kB, SHH, AR_ERG, mTORC1}; level 1 if active inputs are exactly {ERK, FOS, JUN, NF_kB, SHH, TCF, mTORC1}; level 1 if active inputs are exactly {ERK, FOS, JUN, NF_kB, SHH, TCF, AR_ERG, mTORC1}; level 1 if active inputs are exactly {ERK, FOS, JUN, GLI, mTORC1}; level 1 if active inputs are exactly {ERK, FOS, JUN, GLI, AR_ERG, mTORC1}; level 1 if active inputs are exactly {ERK, FOS, JUN, GLI, TCF, mTORC1}; level 1 if active inputs are exactly {ERK, FOS, JUN, GLI, TCF, AR_ERG, mTORC1}; level 1 if active inputs are exactly {ERK, FOS, JUN, GLI, SHH, mTORC1}; level 1 if active inputs are exactly {ERK, FOS, JUN, GLI, SHH, AR_ERG, mTORC1}; level 1 if active inputs are exactly {ERK, FOS, JUN, GLI, SHH, TCF, mTORC1}; level 1 if active inputs are exactly {ERK, FOS, JUN, GLI, SHH, TCF, AR_ERG, mTORC1}; level 1 if active inputs are exactly {ERK, FOS, JUN, GLI, NF_kB, mTORC1}; level 1 if active inputs are exactly {ERK, FOS, JUN, GLI, NF_kB, AR_ERG, mTORC1}; level 1 if active inputs are exactly {ERK, FOS, JUN, GLI, NF_kB, TCF, mTORC1}; level 1 if active inputs are exactly {ERK, FOS, JUN, GLI, NF_kB, TCF, AR_ERG, mTORC1}; level 1 if active inputs are exactly {ERK, FOS, JUN, GLI, NF_kB, SHH, mTORC1}; level 1 if active inputs are exactly {ERK, FOS, JUN, GLI, NF_kB, SHH, AR_ERG, mTORC1}; level 1 if active inputs are exactly {ERK, FOS, JUN, GLI, NF_kB, SHH, TCF, mTORC1}; level 1 if active inputs are exactly {ERK, FOS, JUN, GLI, NF_kB, SHH, TCF, AR_ERG, mTORC1}; level 1 if active inputs are exactly {ERK, p38}; level 1 if active inputs are exactly {ERK, p38, mTORC1}; level 1 if active inputs are exactly {ERK, p38, AR_ERG}; level 1 if active inputs are exactly {ERK, p38, AR_ERG, mTORC1}; level 1 if active inputs are exactly {ERK, p38, TCF}; level 1 if active inputs are exactly {ERK, p38, TCF, mTORC1}; level 1 if active inputs are exactly {ERK, p38, TCF, AR_ERG}; level 1 if active inputs are exactly {ERK, p38, TCF, AR_ERG, mTORC1}; level 1 if active inputs are exactly {ERK, p38, SHH}; level 1 if active inputs are exactly {ERK, p38, SHH, mTORC1}; level 1 if active inputs are exactly {ERK, p38, SHH, AR_ERG}; level 1 if active inputs are exactly {ERK, p38, SHH, AR_ERG, mTORC1}; level 1 if active inputs are exactly {ERK, p38, SHH, TCF}; level 1 if active inputs are exactly {ERK, p38, SHH, TCF, mTORC1}; level 1 if active inputs are exactly {ERK, p38, SHH, TCF, AR_ERG}; level 1 if active inputs are exactly {ERK, p38, SHH, TCF, AR_ERG, mTORC1}; level 1 if active inputs are exactly {ERK, NF_kB, p38}; level 1 if active inputs are exactly {ERK, NF_kB, p38, mTORC1}; level 1 if active inputs are exactly {ERK, NF_kB, p38, AR_ERG}; level 1 if active inputs are exactly {ERK, NF_kB, p38, AR_ERG, mTORC1}; level 1 if active inputs are exactly {ERK, NF_kB, p38, TCF}; level 1 if active inputs are exactly {ERK, NF_kB, p38, TCF, mTORC1}; level 1 if active inputs are exactly {ERK, NF_kB, p38, TCF, AR_ERG}; level 1 if active inputs are exactly {ERK, NF_kB, p38, TCF, AR_ERG, mTORC1}; level 1 if active inputs are exactly {ERK, NF_kB, p38, SHH}; level 1 if active inputs are exactly {ERK, NF_kB, p38, SHH, mTORC1}; level 1 if active inputs are exactly {ERK, NF_kB, p38, SHH, AR_ERG}; level 1 if active inputs are exactly {ERK, NF_kB, p38, SHH, AR_ERG, mTORC1}; level 1 if active inputs are exactly {ERK, NF_kB, p38, SHH, TCF}; level 1 if active inputs are exactly {ERK, NF_kB, p38, SHH, TCF, mTORC1}; level 1 if active inputs are exactly {ERK, NF_kB, p38, SHH, TCF, AR_ERG}; level 1 if active inputs are exactly {ERK, NF_kB, p38, SHH, TCF, AR_ERG, mTORC1}; level 1 if active inputs are exactly {ERK, GLI, p38}; level 1 if active inputs are exactly {ERK, GLI, p38, mTORC1}; level 1 if active inputs are exactly {ERK, GLI, p38, AR_ERG}; level 1 if active inputs are exactly {ERK, GLI, p38, AR_ERG, mTORC1}; level 1 if active inputs are exactly {ERK, GLI, p38, TCF}; level 1 if active inputs are exactly {ERK, GLI, p38, TCF, mTORC1}; level 1 if active inputs are exactly {ERK, GLI, p38, TCF, AR_ERG}; level 1 if active inputs are exactly {ERK, GLI, p38, TCF, AR_ERG, mTORC1}; level 1 if active inputs are exactly {ERK, GLI, p38, SHH}; level 1 if active inputs are exactly {ERK, GLI, p38, SHH, mTORC1}; level 1 if active inputs are exactly {ERK, GLI, p38, SHH, AR_ERG}; level 1 if active inputs are exactly {ERK, GLI, p38, SHH, AR_ERG, mTORC1}; level 1 if active inputs are exactly {ERK, GLI, p38, SHH, TCF}; level 1 if active inputs are exactly {ERK, GLI, p38, SHH, TCF, mTORC1}; level 1 if active inputs are exactly {ERK, GLI, p38, SHH, TCF, AR_ERG}; level 1 if active inputs are exactly {ERK, GLI, p38, SHH, TCF, AR_ERG, mTORC1}; level 1 if active inputs are exactly {ERK, GLI, NF_kB, p38}; level 1 if active inputs are exactly {ERK, GLI, NF_kB, p38, mTORC1}; level 1 if active inputs are exactly {ERK, GLI, NF_kB, p38, AR_ERG}; level 1 if active inputs are exactly {ERK, GLI, NF_kB, p38, AR_ERG, mTORC1}; level 1 if active inputs are exactly {ERK, GLI, NF_kB, p38, TCF}; level 1 if active inputs are exactly {ERK, GLI, NF_kB, p38, TCF, mTORC1}; level 1 if active inputs are exactly {ERK, GLI, NF_kB, p38, TCF, AR_ERG}; level 1 if active inputs are exactly {ERK, GLI, NF_kB, p38, TCF, AR_ERG, mTORC1}; level 1 if active inputs are exactly {ERK, GLI, NF_kB, p38, SHH}; level 1 if active inputs are exactly {ERK, GLI, NF_kB, p38, SHH, mTORC1}; level 1 if active inputs are exactly {ERK, GLI, NF_kB, p38, SHH, AR_ERG}; level 1 if active inputs are exactly {ERK, GLI, NF_kB, p38, SHH, AR_ERG, mTORC1}; level 1 if active inputs are exactly {ERK, GLI, NF_kB, p38, SHH, TCF}; level 1 if active inputs are exactly {ERK, GLI, NF_kB, p38, SHH, TCF, mTORC1}; level 1 if active inputs are exactly {ERK, GLI, NF_kB, p38, SHH, TCF, AR_ERG}; level 1 if active inputs are exactly {ERK, GLI, NF_kB, p38, SHH, TCF, AR_ERG, mTORC1}; level 1 if active inputs are exactly {ERK, JUN, p38}; level 1 if active inputs are exactly {ERK, JUN, p38, mTORC1}; level 1 if active inputs are exactly {ERK, JUN, p38, AR_ERG}; level 1 if active inputs are exactly {ERK, JUN, p38, AR_ERG, mTORC1}; level 1 if active inputs are exactly {ERK, JUN, p38, TCF}; level 1 if active inputs are exactly {ERK, JUN, p38, TCF, mTORC1}; level 1 if active inputs are exactly {ERK, JUN, p38, TCF, AR_ERG}; level 1 if active inputs are exactly {ERK, JUN, p38, TCF, AR_ERG, mTORC1}; level 1 if active inputs are exactly {ERK, JUN, p38, SHH}; level 1 i

This is defaultID (GINsim logical model, repository sybila/biodivine-boolean-models). (part 4 of 16)